RPS27: pathway-derived functional interactions
Reactome functional interaction network. Organism: Homo sapiens.

- RPS27 acts on [activation] BMS1, DCAF13, DDX47, DDX49, DDX52, DHX37, EMG1, FBL, IMP3, IMP4, KRR1, MPHOSPH10, NOC4L, NOL6, NOP14, NOP56, NOP58, PDCD11, PWP2, RCL1, RRP36, RRP7A, RRP9, SNU13, TBL3, UTP11, UTP14A, UTP18, UTP20, UTP25, UTP3, UTP6, WDR3, WDR36, WDR46.
- RPS27 acts on [catalysis, same complex, shared input] EEF1A1, EIF2S1, EIF2S2, EIF2S3.
- RPS27 acts on and is acted on by [catalysis, same complex, same reaction, shared input] RPS11, RPS13, RPS14, RPS15A, RPS16, RPS2, RPS23, RPS24, RPS28, RPS3A, RPS5, RPS6, RPS7, RPS8, RPS9.
- RPS27 acts on and is acted on by [catalysis, same complex, shared input] FAU, RPL10, RPL10A, RPL11, RPL12, RPL13, RPL13A, RPL14, RPL15, RPL17, RPL18, RPL18A, RPL19, RPL21, RPL22, RPL23, RPL23A, RPL24, RPL26, RPL27, RPL27A, RPL28, RPL29, RPL3, RPL30, RPL31, RPL32, RPL34, RPL35, RPL35A, RPL36, RPL36A, RPL37, RPL37A, RPL38, RPL39, RPL4, RPL41, RPL5, RPL6, RPL7, RPL7A, RPL8, RPL9, RPLP0, RPLP1, RPLP2, RPS10, RPS12, RPS15, RPS17, RPS18, RPS19, RPS20, RPS21, RPS25, RPS26, RPS27A, RPS29, RPS3, RPS4X, RPS4Y1, RPSA, UBA52.
- RPS27 is acted on by [activation, same complex, shared input] CSNK1D, CSNK1E.
- RPS27 is acted on by [activation, shared input] EIF5.
- RPS27 is acted on by [activation] BUD23, DNAJC3, GRSF1.
- RPS27 is acted on by [catalysis, same complex, shared input] NOB1, PLK1, SECISBP2.
- RPS27 is acted on by [catalysis] CCNB1, CCNB2, CDK1, ESPL1, SEC11A, SEC11C, SPCS1, SPCS2, SPCS3.
- RPS27 is functionally linked, without direction, to [same complex, same reaction, shared input] CDC42, DIAPH2.
- RPS27 is functionally linked, without direction, to [same complex, shared input] AHCTF1, AURKB, B9D2, BIRC5, BUB1, BUB1B, BUB3, CASC3, CDC20, CDCA5, CDCA8, CENPA, CENPC, CENPE, CENPF, CENPH, CENPI, CENPK, CENPL, CENPM, CENPN, CENPO, CENPP, CENPQ, CENPS, CENPT, CENPU, CKAP5, CLASP1, CLASP2, CLIP1, DDOST, DSN1, DYNC1H1, DYNC1I1, DYNC1I2, DYNC1LI1, DYNC1LI2, DYNLL1, DYNLL2, EEFSEC, EIF1AX, EIF3A, EIF3B, EIF3C, EIF3D, EIF3E, EIF3F, EIF3G, EIF3H, EIF3I, EIF3J, EIF3K, EIF3L, EIF3M, EIF4A1, EIF4A2, EIF4A3, EIF4B, EIF4E, EIF4G1, EIF4H, EIF5B, EML4, ERCC6L, ETF1, GSPT1, GSPT2, IMPACT, INCENP, ITGB3BP, KIF18A, KIF2A, KIF2B, KIF2C, KNL1, KNTC1, MAD1L1, MAD2L1, MAGOH, MAGOHB, MAPRE1, MIS12, NCBP1, NCBP2, NDC80, NDE1, NDEL1, NSL1, NUDC, NUF2, NUP107, NUP133, NUP160, NUP37, NUP43, NUP85, NUP98, PABPC1, PAFAH1B1, PDS5A, PDS5B, PMF1, PPP1CC, PPP2CA, PPP2R1A, PPP2R2A, RAD21, RANBP2, RANGAP1, RBM8A, RCC2, RNPS1, RPN1, RPN2, SEC13, SEC61B, SEC61G, SEH1L, SGO1, SGO2, SKA1, SKA2, SMC1A, SMC3, SMG1, SMG5, SMG6, SMG7, SMG8, SMG9, SPC24, SPC25, SPDL1, SRP14, SRP19, SRP54, SRP68, SRP72, SRP9, SRPRA, SRPRB, SSR1, SSR2, SSR3, SSR4, STAG1, STAG2, TAOK1, TRAM1.
- RPS27 is functionally linked, without direction, to [same complex, shared input] UPF1, UPF2, UPF3A, UPF3B, WAPL, XPO1, ZW10, ZWILCH, ZWINT.
- RPS27 is functionally linked, without direction, to [same complex] BYSL, EIF2AK4, GCN1, LTV1, PNO1, RIOK1, RIOK2, RPP14, RPP21, RPP25, RPP30, RPP38, RPP40, TSR1.
- RPS27 is functionally linked, without direction, to [same reaction] FCF1, FTSJ3, HEATR1, NIP7, NOL11, RPS27L, UTP15, UTP4, WDR43, WDR75.
- RPS27 is functionally linked, without direction, to [shared input] DCP1A, EEF2, PNRC2, RIOK3.